Reaction: Factor X (MNXM5152) + H2O (WATER) = a factor Xa (MNXM96929)
Not balanced or not checked.
Compounds:
- Factor X (MNXM5152; chebi:4964)
- H2O (WATER; mnx:WATER), H2O, charge 0, SMILES [H]O[H]
- a factor Xa (MNXM96929; metacycM:Factor-Xa)

The same reaction in each source database:
- MetaCyc: H2O + a factor X => a factor Xa
- MetaCyc: a factor X + H2O => a factor Xa
- ModelSEED: H2O + Factor-X = Factor-Xa

Names: Christmas factor; cancer procoagulant; 3.4.22.26-RXN.c; coagulation factor VIIa; coagulation factor IXa; russellysin
EC numbers: 3.4.21.21 (coagulation factor VIIa); 3.4.21.22 (coagulation factor IXa); 3.4.22.26 (cancer procoagulant); 3.4.24.58 (russellysin)
Source identifiers: MetaCyc 3.4.21.21-RXN, MetaCyc 3.4.21.22-RXN, MetaCyc RXN-24086, ModelSEED rxn18123
MetaNetX MNXR151127
